Pathway figure: Intra- and Extracellular Lipid Signals in Cancer Stemness and Potential Therapeutic Strategy
Paper: Role of Intra- and Extracellular Lipid Signals in Cancer Stemness and Potential Therapeutic Strategy. Jianming Hu, et al. Front Pharmacol. 2021;12:730751. PMC8479196, F1
Candidate Homo sapiens genes, from OCR of the figure and alias matching: FASN, CD36, MSC
Candidate Mus musculus genes, from OCR of the figure and alias matching: Fasn, Acc, fa, Cd36, Msc

Caption: Lipid signals alteration in CSCs and TME. Intracellular lipid signals comprise of lipid uptake, lipolysis, fatty acid oxidation, lipid synthesis, lipid desaturation, and lipid peroxidation. In this figure, we have briefly exhibited the pathways of lipid uptake, lipolysis, fatty acid oxidation, lipid synthesis, and lipid desaturation. The metabolic products of other forms of metabolism, such as citrate produced in glucose metabolism, are transported out of mitochondria by citrate-pyruvate cycle. Then, citrate is converted to malonyl-CoA by the catalysis of ACLY and ACC. Malonyl-CoA is used by FASN to synthesize FAs. Redundant FAs result from de novo synthesis and uptake by CD36 are stored in LDs, and LDs provide FAs by lipolysis. Fatty acids can be converted into acyl-CoA, and the latter can be transported into mitochondria by CPT1 for fatty acid β-oxidation. Besides, SCD1 can catalyze FAs into MUFAs. In CSCs, these pathways are abnormally upregulated. The pathway of lipid synthesis is closely related with the stemness features, including cell growth and proliferation, invasion and metastasis, and resistance to therapy, in CSCs. The inhibition of lipid synthesis induces the death of CSCs. The upregulation of lipid desaturation supports the growth, proliferation, and resistance to therapy in CSCs. Inhibiting SCD1 improves the sensibility of CSCs to ferroptosis. The higher level of LDs promotes the growth and proliferation of CSCs. Blockage of lipolysis leads to the death of CSCs. The upregulation of lipid uptake supports the growth and proliferation of CSCs. The upregulation of FAO has a positive effect on the growth, proliferation, invasion, metastasis, and resistance to therapy in CSCs. Extracellular lipid signals in TME also support the stemness of CSCs. Mesenchymal stem cells induce the expression of AGAP2-AS1 and HCP5 to elevate FAO in CSCs to support the stemness of CSCs. Besides, CAAs improve the levels of LDs and the expression of CPT1 and CD36 by secreting cell factors or lipid transfer to support the stemness of CSCs. (ACLY, ATP citrate lyase; ACC, acetyl-CoA carboxylase; CAA, cancer-associated adipocytes; FA, fatty acid; FAO, fatty acid oxidation; FASN, fatty acid synthase; CD36, cluster of differentiation 36; LD, lipid droplet; CPT1, carnitine palmitoyltransferase-1; MUFA, monounsaturated fatty acid; MSC, mesenchymal stem cell; SCD1, stearoyl-CoA desaturase 1; TME, tumor microenvironment).
